Organism: Homo sapiens

Regulation collected from pathway and interaction resources:
CHAT+SLC10A4 complex acts on [this complex] [CellChatDB, CellPhoneDB; PMID 25176177, 33674322]
CHAT+SLC18A3 complex acts on [this complex] [CellChatDB, CellPhoneDB; PMID 33674322]
CHAT+SLC5A7 complex acts on [this complex] [CellChatDB, CellPhoneDB; PMID 33674322]

Intercellular roles and location: cell surface, ion channel, plasma membrane, receptor, transmembrane, transporter

Target: CHRNA1+CHRNB1+CHRND+CHRNG
Identifier: complex of P02708_P07510_P11230_Q07001